(E,E)-piperoyl-AMP + CoA = (E,E)-piperoyl-CoA + AMP + H(+)
Rhea reaction RHEA:73579

Left side:
- (E,E)-piperoyl-AMP [(E,E)-piperoyl-AMP(1−)]: CHEBI:192833; formula C22H21N5O10P, charge -1; SMILES Nc1ncnc2c1ncn2[C@@H]1O[C@H](COP(=O)([O-])OC(=O)/C=C/C=C/c2ccc3c(c2)OCO3)[C@@H](O)[C@H]1O
- CoA [coenzyme A(4−)]: CHEBI:57287; formula C21H32N7O16P3S, charge -4; SMILES CC(C)(COP(=O)([O-])OP(=O)([O-])OC[C@H]1O[C@@H](n2cnc3c(N)ncnc32)[C@H](O)[C@@H]1OP(=O)([O-])[O-])[C@@H](O)C(=O)NCCC(=O)NCCS
Right side:
- (E,E)-piperoyl-CoA [(E,E)-piperonyl-CoA(4−)]: CHEBI:57325; formula C33H40N7O19P3S, charge -4; SMILES CC(C)(COP(=O)([O-])OP(=O)([O-])OC[C@H]1O[C@@H](n2cnc3c(N)ncnc32)[C@H](O)[C@@H]1OP(=O)([O-])[O-])[C@@H](O)C(=O)NCCC(=O)NCCSC(=O)/C=C/C=C/c1ccc2c(c1)OCO2
- AMP [adenosine 5'-monophosphate(2−)]: CHEBI:456215; formula C10H12N5O7P, charge -2; SMILES Nc1ncnc2c1ncn2[C@@H]1O[C@H](COP(=O)([O-])[O-])[C@@H](O)[C@H]1O
- H(+) [hydron]: CHEBI:15378; formula H, charge 1; SMILES [H+]
Reaction SMILES (left to right): NC1=NC=NC2=C1N=CN2[C@@H]1O[C@H](COP(=O)([O-])OC(=O)/C=C/C=C/C2=CC=C3OCOC3=C2)[C@@H](O)[C@H]1O.CC(C)(COP(=O)([O-])OP(=O)([O-])OC[C@H]1O[C@@H](N2C=NC3=C2N=CN=C3N)[C@H](O)[C@@H]1OP(=O)([O-])[O-])[C@@H](O)C(=O)NCCC(=O)NCCS>>CC(C)(COP(=O)([O-])OP(=O)([O-])OC[C@H]1O[C@@H](N2C=NC3=C2N=CN=C3N)[C@H](O)[C@@H]1OP(=O)([O-])[O-])[C@@H](O)C(=O)NCCC(=O)NCCSC(=O)/C=C/C=C/C1=C/C=C2/OCO\C2=C/1.NC1=NC=NC2=C1N=CN2[C@@H]1O[C@H](COP(=O)([O-])[O-])[C@@H](O)[C@H]1O.[H+]
Status: approved, chemically balanced.
Comment: RHEA:73579 part of RHEA:73571
Specific form of: an acyl-AMP + CoA = an acyl-CoA + AMP + H(+) (RHEA:56904)

Enzymes curated in Swiss-Prot (1 proteins, 1 organisms):
- Piper nigrum (Black pepper): Piperic acid--CoA ligase (A0A6B9HER0; physiological direction left-to-right; experimental; PMID:31837062)

Literature: PMID:31837062
